Methacholine Compounds
Mus musculus, Comparative Toxicogenomics Database, MeSH D008688

Methacholine Compounds results in increased expression of protein:
- Il4 (PMID 18214922)

Interactions in context:
- ADRB2 protein affects the susceptibility to Methacholine Compounds (PMID 10926562)
- Particulate Matter promotes the reaction [Methacholine Compounds results in increased expression of IL4 protein] (PMID 18214922)
- Vehicle Emissions promotes the reaction [Methacholine Compounds results in increased expression of IL4 protein] (PMID 18214922)

Effects on cell and tissue processes:
- ferric ammonium citrate inhibits the reaction [[Ozone results in increased cellular response to external biotic stimulus] which results in increased susceptibility to Methacholine Compounds] (PMID 24862973)
- [Ozone results in increased cellular response to external biotic stimulus] which results in increased susceptibility to Methacholine Compounds (PMID 24862973)
- ferric ammonium citrate inhibits the reaction [Ozone promotes the reaction [Methacholine Compounds results in decreased respiratory system process]], in Lung (PMID 24862973)
- Methacholine Compounds results in decreased respiratory system process, in Lung (PMID 24862973)
- Ozone promotes the reaction [Methacholine Compounds results in decreased respiratory system process], in Lung (PMID 24862973)
- [Ozone results in increased susceptibility to Methacholine Compounds] which results in decreased respiratory system process, in Lung (PMID 24862973)
